Pathway figure: Interaction between SAMHD1 and deoxyguanosine kinase activities in the regulation of mitochondrial dGTP
Paper: The Deoxynucleoside Triphosphate Triphosphohydrolase Activity of SAMHD1 Protein Contributes to the Mitochondrial DNA Depletion Associated with Genetic Deficiency of Deoxyguanosine Kinase. Elisa Franzolin, et al. J Biol Chem. 2015 Oct 23;290(43):25986-25996. PMC4646252, FIGURE 1
Text mining of the figure suggests these Homo sapiens genes: SAMHD1, DCK, PNP

Caption: Interaction between SAMHD1 and deoxyguanosine kinase activities in the regulation of mitochondrial dGTP. Synthesis of dGTP occurs in the cytosol by de novo synthesis catalyzed by RNR and by salvage of GdR catalyzed by dCK. The two synthetic pathways are counteracted by catabolic activities distributed between the nucleus and cytoplasm. SAMHD1 degrades dGTP to GdR in the nucleus, whereas in the cytosol 5′-nucleotidases (cdN and cN-II) dephosphorylate dGMP to GdR, and PNP degrades GdR to free guanine. Due to the permeability of the nuclear envelope to nucleotides and nucleosides, nuclear and cytosolic pools represent a single kinetic compartment. The mitochondrial dGTP pool derives most of its components from the cytosol via nucleotide and nucleoside carriers in the inner mt membrane. In mitochondria, a separate salvage pathway, depending on dGK, recycles GdR, creating a dGTP pool protected from the catabolic activity of SAMHD1.
